One subsystem of OptFlux repository model iCM925, a genome-scale metabolic model of an organism that the file does not name: 4 reactions and 3 genes.

reaction | equation | compartment | EC | gene rule | PMID
DDGPT | atp + dkh → adp + dkh6p + 2 h | cytoplasm | - | Cbei_4550 | -
DKGPDAPL | dkh6p → dhap + 2 h + msa | cytoplasm | - | Cbei_4551 | -
PHCHHL | 2ins + 3 h ⇌ dketdeoinos + h2o | cytoplasm | - | Cbei_4546 | -
PHCHI | 2ins + 4 h ⇌ dkdi + h2o | cytoplasm | - | Cbei_4546 | -

Subsystem: Inositol phosphate metabolism